MNXR184904: reaction in the MetaNetX namespace

Reaction: diphosphate + desmethylxanthohumol = dimethylallyl diphosphate + apigenin
Not balanced or not checked.
Compounds:
- diphosphate (MNXM11; chebi:33019), HO7P2, charge -3, SMILES [H]OP(=O)([O-])OP(=O)([O-])[O-]
- desmethylxanthohumol (MNXM5716; chebi:80489), C20H20O5, charge 0, SMILES CC(C)=CCC1=C(O)C=C(O)C(C(=O)/C=C/C2=CC=C(O)C=C2)=C1O
- dimethylallyl diphosphate (MNXM132; chebi:57623), C5H9O7P2, charge -3, SMILES CC(C)=CCOP(=O)([O-])OP(=O)([O-])[O-]
- apigenin (MNXM879; chebi:58470), C15H9O5, charge -1, SMILES O=C1C=C(C2=CC=C(O)C=C2)OC2=C1C(O)=CC([O-])=C2

The same reaction in each source database:
- ModelSEED rxn42995: H+ + DMAPP + Apigenin = PPi + Desmethylxanthohumol
